FBXO10 (F-box protein 10)
Signalling relations curated in SPIKE. Organism: Homo sapiens.

Upstream: MYC inhibits (-) FBXO10 by transcription regulation. MYC putative target genes [Zeller 2006, PMID 17093053]